Text mining of the figure suggests these Homo sapiens genes: YTHDF2, TNF, GSK3B, MOB3B, MYC, VEGFA, PTEN, MTOR, PRSS23, SOCS2, BMF, HIVEP2, CTNNB1, AXIN1, TP53, PER1, UBXN1, GAS5, LHPP, NKX3-1, SETD7, KLF4
Text mining of the figure suggests these Mus musculus genes: Ythdf2, Tnf, Gsk3b, Mob3b, Myc, Vegfa, Pten, Mtor, Prss23, Socs2, Bmf, Hivep2, Ctnnb1, Axin1, Per1, Ubxn1, Gas5, Lhpp, Nkx3-1, Setd7, Klf4

Caption: The underlying mechanisms of YTHDF2 in promoting cancer progression. YTHDF2 plays a significant role in tumor proliferation, invasion, migration, metabolism, and apoptosis in an m6A-dependent manner. The fundamental mechanisms are shown as follow: A the pentose phosphate pathway, B tumor necrosis factor (TNF) signaling, C the PI3K/AKT signaling pathway, D Wnt/β-catenin pathway, E miRNAs modulate YTHDF2 expression, F YTHDF2 modulates the expression of tumor suppressors in an m6A-dependent manner
Paper: m6A binding protein YTHDF2 in cancer. Xiaomin Chen, et al. Exp Hematol Oncol. 2022;11:21. PMC8981655, F3
Pathway figure: m6A binding protein YTHDF2 in cancer
